Candidate Homo sapiens genes, from OCR of the figure and alias matching: FAS, BID, BAD, BCL2, BAX, MCL1, DIABLO, HTRA2, CYCS, APAF1, BIRC6, CAD

Caption: PLB regulates apoptosis signaling pathway in PC-3 cells.Notes: PC-3 cells were treated with 5 μM PLB for 24 hours and the protein samples were subject to quantitative proteomic analysis. Red indicates an upregulation; green indicates a downregulation. The intensity of green and red molecule colors indicates the degree of down- or upregulation, respectively. Solid arrows indicate direct interaction and dashed arrows indicate indirect interaction.Abbreviation: PLB, plumbagin.
Paper: Plumbagin elicits differential proteomic responses mainly involving cell cycle, apoptosis, autophagy, and epithelial-to-mesenchymal transition pathways in human prostate cancer PC-3 and DU145 cells. Jia-Xuan Qiu, et al. Drug Des Devel Ther. 2015;9:349-417. PMC4294653, F11
Pathway figure: PLB regulates apoptosis signaling pathway in PC-3 cells.Notes: PC-3 cells were treated with 5 μM PLB for 24 hours and the protein samples were subject to quantitative proteomic analysis
